EC 1.3.1.22: 3-oxo-5alpha-steroid 4-dehydrogenase (NADP+) (BRENDA) (part 5 of 8)
Reaction: a 3-oxo-5alpha-steroid + NADP+ = a 3-oxo-DELTA4-steroid + NADPH + H+

Inhibitors (-) (continued):
- Piper kadsura ethanolic rhizome extract (36.5% inhibition at 2 mg/ml); Rattus norvegicus [Hirata 2007]
- Piper kadsura ethanolic root extract (39.2% inhibition at 2 mg/ml); Rattus norvegicus [Hirata 2007]
- Piper kadsura ethanolic stem extract (16.9% inhibition at 2 mg/ml); Rattus norvegicus [Hirata 2007]
- Piper longum ethanolic whole plant extract (12.3% inhibition at 2 mg/ml); Rattus norvegicus [Hirata 2007]
- Piper methysticum ethanolic leaf extract (28.4% inhibition at 2 mg/ml); Rattus norvegicus [Hirata 2007]
- Piper methysticum ethanolic rhizome extract (42.5% inhibition at 2 mg/ml); Rattus norvegicus [Hirata 2007]
- Piper methysticum ethanolic stem extract (21.9% inhibition at 2 mg/ml); Rattus norvegicus [Hirata 2007]
- Piper nigrum ethanolic fruit extract (63% inhibition at 2 mg/ml); Rattus norvegicus [Hirata 2007]
- Piper nigrum ethanolic leaf extract (53.0% inhibition at 2 mg/ml); Rattus norvegicus [Hirata 2007]
- Piper nigrum ethanolic stem extract (40.8% inhibition at 2 mg/ml); Rattus norvegicus [Hirata 2007]
- piperine; Rattus norvegicus [Hirata 2007]
- progesterone (competitive); Homo sapiens, Rattus norvegicus, Sus scrofa [Voigt 1973, Scheer 1983, Cooke 1997]
- progesterone (complete inhibition); Rattus norvegicus [McGuire 1960]
- riboflavin; Rattus norvegicus [Bae 2012]
- sitosterol (isoform 1, 50% inhibition above 0.1 mM, isoform 2, 50% inhibition above 0.1 mM); Homo sapiens [Raynaud 2002]
- SKF105657 (a steroidal type II 5alpha-reductase specific inhibitor); Homo sapiens [Cooke 1997]
- soyasaponin I (0.1 mM, 66.8% inhibition); Rattus norvegicus [Murata 2012a]
- stearic acid (isoform 1, 50% inhibition above 0.1 mM, isoform 2, 50% inhibition above 0.1 mM); Homo sapiens [Raynaud 2002]
- steroid carboxylic acid compounds (diverse, tricyclic aryl acid mimics of, overview); Homo sapiens [Occhiato 2004]
- tert-butyl-4-hydroxyanisole (a mixture of two isomers of tert-butyl-4-hydroxyanisole. Competitive inhibitor); Rattus norvegicus [Guo 2017]
- testosterone; Rattus norvegicus [Shefer 1965]
- testosterone (poor competitive inhibitor); Rattus norvegicus [Cheng 1975b]
- theaflavin-3'-gallate (i.e. TF2b, from Thea sativa, inhibits the liver microsomal enzyme); Rattus norvegicus [Lee 2004]
- theaflavin-3,3'-digallate (from Thea sativa, inhibits the expression of androgen receptor and reduce secretion of prostate-specific antigen in LNCaP prostate cancer cells); Homo sapiens [Lee 2004]
- theaflavin-3,3'-digallate (i.e. TF3, from Thea sativa, inhibits the liver microsomal enzyme); Rattus norvegicus [Lee 2004]
- theaflavin-3-gallate (i.e. TF2a, from Thea sativa, inhibits the liver microsomal enzyme); Rattus norvegicus [Lee 2004]
- tocopherol (isoform 1, 50% inhibition above 0.1 mM, isoform 2, 50% inhibition above 0.1 mM); Homo sapiens [Raynaud 2002]
- turosteride; Homo sapiens, Mesocricetus auratus [Bratoeff 2007]
- Unsaturated 3-carboxysteroids; Homo sapiens, Rattus norvegicus [Holt 1990a]
- VG106 (active at 0.01 mM); Solanum lycopersicum [Rosati 2005]
- yangonin; Rattus norvegicus [Hirata 2007]
- Zn2+; Digitalis lanata, Rattus norvegicus [Wendroth 1990, Bertics 1984b]
- Zn2+ (0.1 mM ZnCl2); Homo sapiens [Wallace 1975]
- Zn2+ (1 mM); Rattus norvegicus [Moore 1975]

Ki:
- inhibition kinetics; Rattus norvegicus [Lee 2004]
- isozyme-specific IC50-values of diverse inhibitors, overview; Homo sapiens [Occhiato 2004]
- the majority of the enzyme variants result in a reduction of the apparent Ki for both finasteride and dutasteride from 10 min to the 30 min reaction like the wild-type enzyme, but several variants result in an increase of the apparent Ki for each inhibitor or no significant change between the 10 min and 30 min reactions, thus exhibiting time independent inhibition; Homo sapiens [Makridakis 2005]
- 0.0000003 mM for acylate episteride (iosenzyme 2); Homo sapiens [Levy 1995]
- 0.0000005 mM for acylate episteride (iosenzyme 2); Macaca fascicularis [Levy 1995]
- 0.000001 mM for finasteride (iosenzyme 2); Homo sapiens [Levy 1995]
- 0.000002 mM for 4-methyl-azasteroid (iosenzyme 2); Macaca fascicularis [Levy 1995]
- 0.0000027 mM for 8-chloro-4-methyl-1,2,5,6-tetrahydro-3H-pyrido[1,2-a]quinolin-3-one (isoform I); Homo sapiens [Occhiato 2004]
- 0.000003 mM for 4-methyl-azasteroid (iosenzyme 1); Homo sapiens, Macaca fascicularis [Levy 1995]
- 0.000003 mM for 4-methyl-azasteroid (iosenzyme 2); Rattus norvegicus [Levy 1995]
- 0.000004 mM for (-)-LY191704; Homo sapiens [Occhiato 2004]
- 0.000004 mM for 4-methyl-azasteroid (iosenzyme 2); Homo sapiens [Levy 1995]
- 0.000004 mM for acylate episteride (iosenzyme 2); Rattus norvegicus [Levy 1995]
- 0.000004 mM for finasteride (iosenzyme 2); Rattus norvegicus [Levy 1995]
- 0.000004 mM for LY306089; Homo sapiens [Cooke 1997]
- 0.0000043 mM for dutasteride (wild-type, 30 min reaction time); Homo sapiens [Makridakis 2005]
- 0.000005 mM for finasteride (iosenzyme 2); Macaca fascicularis [Levy 1995]
- 0.000005 mM for finasteride (isozyme 5alphaR-2); Homo sapiens [Occhiato 2004]
- 0.0000058 mM for 4,8-dimethyl-1,2,5,6-tetrahydro-3H-pyrido[1,2-a]quinolin-3-one (isoform I); Homo sapiens [Occhiato 2004]
- 0.000006 mM for (+)-LY191704; Homo sapiens [Occhiato 2004]
- 0.000006 mM for finasteride (iosenzyme 1); Rattus norvegicus [Levy 1995]
- 0.0000062 mM for 4-Aza-4-methyl-5alpha-pregnane-3,20-dione (versus progesterone); Rattus norvegicus [Bertics 1984a, Campbell 1989]
- 0.000007-0.000018 mM for 17-diisopropylcarbamoyl-3,5-androstadien-3-carboxylate; Homo sapiens [Metcalf 1989]
- 0.000008 mM for 4-methyl-azasteroid (iosenzyme 1); Rattus norvegicus [Levy 1995]
- 0.0000084 mM for 4-methyl-azasteroid; Spodoptera frugiperda [Delos 1994]
- 0.0000118 mM for 4-Aza-4-methyl-5alpha-pregnane-3,20-dione (versus NADPH); Rattus norvegicus [Bertics 1984a, Campbell 1989]
- 0.000017 mM for dutasteride (wild-type, 10 min reaction time); Homo sapiens [Makridakis 2005]
- 0.00002 mM for acylate episteride (iosenzyme 1); Rattus norvegicus [Levy 1995]
- 0.000023 mM for finasteride (wild-type, 30 min reaction time); Homo sapiens [Makridakis 2005]
- 0.000026 mM for 7-bromo-2,4a,9,10-tetrahydrophenanthrene-2-carboxylic acid (isoform I, Ki,app-value); Homo sapiens [Occhiato 2004]
- 0.00003 mM for 17-diisopropylcarbamoyl-3-androsten-3-carboxyate; Homo sapiens [Metcalf 1989]
- 0.000033 mM for 17-tert-butylcarbamoyl-3,5-androstadien-3-carboxylate; Homo sapiens [Metcalf 1989]
- 0.000035 mM for (5alpha,20-R)-4-Diazo-21-hydroxy-20-methylpregnan-3-one (at 25°C formation of the reversible EI complex is not rate-limiting for enzyme inactivation, and this is expressed as saturation kinetics for the inhibition reaction); Rattus norvegicus [Blohm 1980]
- 0.000036 mM for 17beta-(N-tert-butylcarbamoyl)androsta-3,5-diene-3-carboxylic acid (pH 7.0, 30°C, low Km-isoform from prostate); Homo sapiens [Ranjan 2002]
- 0.00006 mM for 20alpha-hydroxypregn-4-en-3-one; Rattus norvegicus [Cheng 1975b]
- 0.00006 mM for finasteride (wild-type, 10 min reaction time); Homo sapiens [Makridakis 2005]
- 0.000085 mM for 17-diisopropylcarbamoyl-2-androsten-3-carboxylate; Homo sapiens [Metcalf 1989]
- 0.00022 mM for finasteride (iosenzyme 1); Macaca fascicularis [Levy 1995]
- 0.00026 mM for (4aS)-7-chloro-4a-methyl-2,3,4,4a-tetrahydrophenanthrene-2-carboxylic acid (isoform II, Ki,app-value); Homo sapiens [Occhiato 2004]
- 0.0003 mM for finasteride (isozyme 5alphaR-1); Homo sapiens [Occhiato 2004]
- 0.000315 mM for 2,4a,9,10-tetrahydrophenanthrene-2-carboxylic acid (isoform I, Ki,app-value); Homo sapiens [Occhiato 2004]
- 0.00032 mM for 7-chloro-2,4a,9,10-tetrahydrophenanthrene-2-carboxylic acid (isoform I, Ki,app-value); Homo sapiens [Occhiato 2004]
- 0.00033 mM for finasteride; Spodoptera frugiperda [Delos 1994]
- 0.00036 mM for finasteride; Homo sapiens [Tian 1995]
- 0.00036 mM for theaflavin-3,3'-digallate (pH 6.5, 37°C, versus NADPH); Rattus norvegicus [Lee 2004]
- 0.00048 mM for penta-O-galloyl-beta-D-glucose (pH 6.5, 37°C, versus NADPH); Rattus norvegicus [Lee 2004]
- 0.0005 mM for acylate episteride (iosenzyme 1); Macaca fascicularis [Levy 1995]
- 0.00086 mM for progesterone; Sus scrofa [Cooke 1997]
- 0.00092 mM for (10bR)-8-chloro-4,10b-dimethyl-4a,5,6,10b-tetrahydrophenanthridin-2(1H)-one (isoform I); Homo sapiens [Occhiato 2004]
- 0.001 mM for finasteride (iosenzyme 1); Homo sapiens [Levy 1995]
- 0.0011 mM for (10bR)-8-chloro-4,5,10b-trimethyl-4a,5,6,10b-tetrahydrophenanthridin-2(1H)-one (isoform I); Homo sapiens [Occhiato 2004]
- 0.0012 mM for (4aS)-7-chloro-4a-methyl-2,3,4,4a-tetrahydrophenanthrene-2-carboxylic acid (isoform I, Ki,app-value); Homo sapiens [Occhiato 2004]
- 0.0013 mM for finasteride (pH 7.0, 30°C, low Km-isoform from prostate); Homo sapiens [Ranjan 2002]
- 0.00154 mM for finasteride (pH 6.0, 25°C); Penicillium crustosum [Flores 2003]
- 0.0022 mM for 17-diisopropylcarbamoyl-androstan-3-carboxylate; Homo sapiens [Metcalf 1989]
- 0.0025 mM for 7-chloro-2,4a,9,10-tetrahydrophenanthrene-2-carboxylic acid (isoform II, Ki,app-value); Homo sapiens [Occhiato 2004]
- 0.0026 mM for theaflavin-3'-gallate (pH 6.5, 37°C, versus NADPH); Rattus norvegicus [Lee 2004]
- 0.0027 mM for penta-O-galloyl-beta-D-glucose (pH 6.5, 37°C, versus testosterone); Rattus norvegicus [Lee 2004]
- 0.0028 mM for finasteride (pH 7.0, 30°C, high Km-isoform from prostate); Homo sapiens [Ranjan 2002]
- 0.0031 mM for MK434; Sus scrofa [Cooke 1997]
- 0.0041 mM for acylate episteride (iosenzyme 1); Homo sapiens [Levy 1995]
- 0.0042 mM for 17-tert-butylcarbamoyl-3,5-androstadien-3-ol; Homo sapiens [Metcalf 1989]
- 0.0043 mM for NADP+ (versus NADPH); Rattus norvegicus [Campbell 1989]
- 0.0045 mM for 17-tert-butylcarbamoyl-3,5-androstadien-3-carbaldehyde; Homo sapiens [Metcalf 1989]
- 0.0049 mM for 17beta-(N-tert-butylcarbamoyl)androsta-3,5-diene-3-carboxylic acid (pH 7.0, 30°C, high Km-isoform from prostate); Homo sapiens [Ranjan 2002]
- 0.0049 mM for 4,16-androstadien-3-one; Sus scrofa [Cooke 1997]
- 0.005 mM for finasteride (pH 7.0, 30°C, isoform from breast skin); Homo sapiens [Ranjan 2002]
- 0.0056 mM for theaflavin-3,3'-digallate (pH 6.5, 37°C, versus testosterone); Rattus norvegicus [Lee 2004]
- 0.0065 mM for theaflavin-3'-gallate (pH 6.5, 37°C, versus testosterone); Rattus norvegicus [Lee 2004]
- 0.0093 mM for 17beta-(N-tert-butylcarbamoyl)androsta-3,5-diene-3-carboxylic acid (pH 7.0, 30°C, isoform from breast skin); Homo sapiens [Ranjan 2002]
- 0.01 mM for 2,4a,9,10-tetrahydrophenanthrene-2-carboxylic acid (isoform II, Ki,app-value); Homo sapiens [Occhiato 2004]
- 0.01 mM for 7-bromo-2,4a,9,10-tetrahydrophenanthrene-2-carboxylic acid (isoform II, Ki,app-value); Homo sapiens [Occhiato 2004]
- 0.0126 mM for 4-bromo-17alpha-(p-fluorobenzoyloxy)-4-pregnene-3,20-dione (pH 6.0, 25°C); Penicillium crustosum [Flores 2003]
- 0.026 mM for 17beta-estradiol (intercept inhibition constant); Rattus norvegicus [Cheng 1975b]
- 0.0319 mM for NADP+ (versus progesterone); Rattus norvegicus [Campbell 1989]
- 0.036 mM for 17beta-estradiol (slope inhibition constant); Rattus norvegicus [Cheng 1975b]
- 0.146 mM for 17beta-hydroxyandrosta-1,4-diene-3-one; Rattus norvegicus [McGuire 1960]

IC50:
- 0.000000002 mM for 3beta-hexanoyloxyandrost-5-en-17-one (pH 6.5, 37°C); Homo sapiens [Arellano 2011]
- 0.0000011 mM for 3beta-(3'-oxapentanoyloxy)-androst-5-en-17-one (pH 6.5, 37°C); Homo sapiens [Arellano 2011]
- 0.0000052 mM for 3beta-acetoxyandrost-5-en-17-one (pH 6.5, 37°C); Homo sapiens [Arellano 2011]
- 0.000008 mM for finasteride (pH 7.3, 37°C); Rattus norvegicus [Szécsi 2010]
- 0.0000085 mM for finasteride (in the presence of 1 mM dithiothreitol, in 40 mM sodium phosphate buffer, at pH 6.5); Homo sapiens [Bratoeff 2007]
- 0.0000085 mM for finasteride (with 1 mM dithiothreitol in 40 mM sodium phosphate buffer, at pH 6.5 and 37°C); Homo sapiens [Bratoeff 2007]
- 0.00001 mM for 17alpha-phenylcarbamoyloxy-4-pregnen-3,20-dione (in the presence of 1 mM dithiothreitol, in 40 mM sodium phosphate buffer, at pH 6.5); Homo sapiens [Bratoeff 2007]
- 0.00001 mM for 17alpha-phenylcarbamoyloxy-4-pregnen-3,20-dione (with 1 mM dithiothreitol in 40 mM sodium phosphate buffer, at pH 6.5 and 37°C); Homo sapiens [Bratoeff 2007]
- 0.000022 mM for 17a-ethyl-17-oxo-17a-aza-D-homo-3,5-androstadien-3-oic acid (pH not specified in the publication, 37°C); Homo sapiens [Aggarwal 2012]
- 0.000025 mM for dehydroepiandrosterone (pH 6.5, 37°C); Homo sapiens [Arellano 2011]
- 0.000025 mM for finasteride (type 2 steroid 5alpha reductase inhibition); Homo sapiens [McCarthy 2007]
- 0.000026 mM for 17a-(2-propionoxyethyl)-17-oxo-17a-aza-D-homo-3,5-androstadien-3-oic acid (pH not specified in the publication, 37°C); Homo sapiens [Aggarwal 2012]
- 0.00003 mM for (+/-)-LY191704 (i.e. (4aS,10aR)-7-chloro-1-methyl-3,4,4a,9,10,10a-hexahydrophenanthren-2(1H)-one, non-steroidal, most potent benzoquinoline mimicing 4-azasteroid inhibitors, and specific for isozyme 5alphaR-1, IC50 is 30 nM); Homo sapiens [Occhiato 2004]
- 0.00005 mM for 17alpha-p-bromophenylcarbamoyloxy-4-pregnen-3 20-dione (in the presence of 1 mM dithiothreitol, in 40 mM sodium phosphate buffer, at pH 6.5); Homo sapiens [Bratoeff 2007]
- 0.00005 mM for 17alpha-p-bromophenylcarbamoyloxy-4-pregnen-3,20-dione (with 1 mM dithiothreitol in 40 mM sodium phosphate buffer, at pH 6.5 and 37°C); Homo sapiens [Bratoeff 2007]
- 0.000051 mM for finasteride (pH 7.4, 37°C, recombinant His-tagged enzyme); Homo sapiens [Wang 2010]
- 0.000054 mM for 17a-methyl-17-oxo-17a-aza-D-homo-3,5-androstadien-3-oic acid (pH not specified in the publication, 37°C); Homo sapiens [Aggarwal 2012]
- 0.000073 mM for 17a-allyl-17-oxo-17a-aza-D-homo-3,5-androstadien-3-oic acid (pH not specified in the publication, 37°C); Homo sapiens [Aggarwal 2012]
- 0.0002 mM for 2-propanoylnaphtho[2,3-b]furan-4,9-dione (cell-based assay, 37°C, pH not specified in the publication); Homo sapiens [Karnsomwan 2017]
- 0.000453 mM for finasteride (type 1 steroid 5alpha reductase inhibition); Homo sapiens [McCarthy 2007]
- 0.00048 mM for (Z)-((2R,3R)-5,7-dihydroxy-2-(3,4,5-trihydroxyphenyl)chroman-3-yl) hexadec-9-enoate (pH not specified in the publication, temperature not specified in the publication); Rattus norvegicus [Lin 2010]
- 0.0005 mM for MK386; Homo sapiens [Liu 2008]
- 0.00053 mM for (2R,3R)-5,7-dihydroxy-2-(3,4,5-trihydroxyphenyl)-3,4-dihydro-2H-chromen-3-yl palmitoate (pH not specified in the publication, temperature not specified in the publication); Rattus norvegicus [Lin 2010]
- 0.00072 mM for (5'S)-17beta-(2-chlorophenyl-4,5-dihydrooxazol-5-yl)androst-5-en-3-one (pH 7.3, 37°C); Rattus norvegicus [Szécsi 2010]
- 0.00076 mM for (2E,4E,6E,8E)-((2R,3R)-5,7-dihydroxy-2-(3,4,5-trihydroxyphenyl)chroman-3-yl)-3,7-dimethyl-9-(2,6,6-trimethylcyclohex-1-enyl)nona-2,4,6,8-tetraenoate (pH not specified in the publication, temperature not specified in the publication); Rattus norvegicus [Lin 2010]
- 0.00084 mM for 4-(3-(4-(N-methylacetamido)phenyl)pentan-3-yl)phenyl dibenzylcarbamate; Homo sapiens [Hosoda 2007]
- 0.00105 mM for (5'S)-17beta-(4-bromophenyl-4,5-dihydrooxazol-5-yl)androst-5-en-3-one (pH 7.3, 37°C); Rattus norvegicus [Szécsi 2010]
- 0.0012 mM for 2-acetyl-2,3-dihydronaphtho[2,3-b]furan-4,9-dione (cell-based assay, 37°C, pH not specified in the publication); Homo sapiens [Karnsomwan 2017]
- 0.0016 mM for dutasteride (pH 7.4, 37°C); Proteobacteria bacterium [Han 2021]
- 0.0043 mM for naphtho[2,3-b]furan-4,9-dione (cell-based assay, 37°C, pH not specified in the publication); Homo sapiens [Karnsomwan 2017]
- 0.0045 mM for avicequinone C (cell-based assay, 37°C, pH not specified in the publication); Homo sapiens [Karnsomwan 2017]
- 0.0047 mM for tert-butyl-4-hydroxyanisole (37°C, pH not specified in the publication); Rattus norvegicus [Guo 2017]
- 0.008 mM for finasteride; Homo sapiens [Liu 2008]
- 0.00892 mM for (1E,4E,6E)-1,7-bis(4-hydroxy-3-methoxyphenyl)hepta-1,4,6-trien-3-one (at pH 7.4 and 37°C); Homo sapiens [Srivilai 2017b]
- 0.0096 mM for 2-(2-hydroxypropan-2-yl)-2,3-dihydronaphtho[2,3-b]furan-4,9-dione (cell-based assay, 37°C, pH not specified in the publication); Homo sapiens [Karnsomwan 2017]
- 0.0134 mM for curcumin (at pH 7.4 and 37°C); Homo sapiens [Srivilai 2017a, Srivilai 2017b]
- 0.0153 mM for (1E,6E)-1,7-bis(3,4-dihydroxyphenyl)hepta-1,6-diene-3,5-dione (at pH 7.4 and 37°C); Homo sapiens [Srivilai 2017b]
- 0.017 mM for riboflavin (pH not specified in the publication, temperature not specified in the publication); Rattus norvegicus [Bae 2012]
- 0.0225 mM for demethoxycurcumin (at pH 7.4 and 37°C); Homo sapiens [Srivilai 2017a, Srivilai 2017b]
- 0.0788 mM for (1E,4E,6E)-1-(4-hydroxy-3-methoxyphenyl)-7-(3-hydroxyphenyl)hepta-1,4,6-trien-3-one (at pH 7.4 and 37°C); Homo sapiens [Srivilai 2017b]
- 0.086 mM for ginsenoside Rg3 (pH 7.2, 37°C); Rattus norvegicus [Murata 2012b]
- 0.0886 mM for (1E,4E,6E)-7-(3-hydroxyphenyl)-1-(4-hydroxyphenyl)hepta-1,4,6-trien-3-one (at pH 7.4 and 37°C); Homo sapiens [Srivilai 2017b]
- 0.0935 mM for (1E,4E,6E)-1,7-bis(4-hydroxyphenyl)hepta-1,4,6-trien-3-one (at pH 7.4 and 37°C); Homo sapiens [Srivilai 2017b]
- 0.1 mM for apigenin (37°C, pH not specified in the publication); Rattus norvegicus [Wu 2017]
- 0.14 mM for Biochanin A (pH not specified in the publication, temperature not specified in the publication); Rattus norvegicus [Bae 2012]
- 0.2 mM for 2,5-dihydroxy-1,4-benzoquinone (cell-based assay, 37°C, pH not specified in the publication); Homo sapiens [Karnsomwan 2017]
- 0.2 mM for Lapachol (cell-based assay, 37°C, pH not specified in the publication); Homo sapiens [Karnsomwan 2017]
- 0.2 mM for Lawsone (cell-based assay, 37°C, pH not specified in the publication); Homo sapiens [Karnsomwan 2017]
- 0.259 mM for ginsenoside Ro (pH 7.2, 37°C); Rattus norvegicus [Murata 2012b]
- 0.3 mM for bisdemethoxycurcumin (at pH 7.4 and 37°C); Homo sapiens [Srivilai 2017a, Srivilai 2017b]
- 0.37 mM for equol (pH not specified in the publication, temperature not specified in the publication); Rattus norvegicus [Bae 2012]
- 0.44 mM for (3R,4R)-3-(1,3-benzodioxol-5-ylmethyl)-4-(1,3,5-benzotrioxepin-6-ylmethyl)tetrahydrofuran-2-ol; Rattus norvegicus [Hirata 2007]
- 0.44 mM for (3R,4R)-3-(1,3-benzodioxol-5-ylmethyl)-4-(1,3,5-benzotrioxepin-7-ylmethyl)tetrahydrofuran-2-ol; Rattus norvegicus [Hirata 2007]
- 0.48 mM for piperine; Rattus norvegicus [Hirata 2007]
- 0.71 mM for genistein (pH not specified in the publication, temperature not specified in the publication); Rattus norvegicus [Bae 2012]
- 0.81 mM for ethinylestradiol; Rattus norvegicus [Hirata 2007]
- 1.03 mM for (3R,4R)-3-(1,3-benzodioxol-5-ylmethyl)-4-(2,3-dimethoxybenzyl)tetrahydrofuran-2-ol; Rattus norvegicus [Hirata 2007]
- 1.03 mM for (3R,4R)-3-(1,3-benzodioxol-5-ylmethyl)-4-(3,4-dimethoxybenzyl)tetrahydrofuran-2-ol; Rattus norvegicus [Hirata 2007]

KM:
- variations of Km with various concentrations of zearaleone, zearalanol or estradiol-17beta; Homo sapiens [Thouvenot 1980]
- 0.0000013 mM for testosterone (pH 7.0, 30°C, low Km-isoform from prostate); Homo sapiens [Ranjan 2002]
- 0.000012 mM for testosterone (pH 7.0, 30°C, isoform from breast skin); Homo sapiens [Ranjan 2002]
- 0.0000196 mM for testosterone (pH 7.0, 30°C, high Km-isoform from prostate); Homo sapiens [Ranjan 2002]
- 0.000054 mM for testosterone (pH 7.4, 37°C, recombinant His-tagged enzyme); Homo sapiens [Wang 2010]
- 0.000095 mM for progesterone; Rattus norvegicus [Campbell 1989]
- 0.0001 mM for progesterone (pH 6.0, 37°C); Homo sapiens [Peng 2020]
- 0.000113 mM for progesterone; Rattus norvegicus [Bertics 1984b]
- 0.00013 mM for progesterone; Rattus norvegicus [Bertics 1984a]
- 0.0002 mM for 20alpha-hydroxyprogesterone (isoenzyme 1); Homo sapiens [Levy 1995]
- 0.0002 mM for progesterone (isoenzyme 2); Macaca fascicularis [Levy 1995]
- 0.0002 mM for testosterone (isoenzyme 2); Macaca fascicularis [Levy 1995]
- 0.0002 mM for testosterone (nuclear and microsomal solubilized enzyme); Rattus norvegicus [Scheer 1983]
- 0.00022 mM for testosterone (pH 6.0, 25°C); Penicillium crustosum [Flores 2003]
- 0.00027 mM for progesterone; Rattus norvegicus [Cheng 1975a]
- 0.0003 mM for progesterone (isoenzyme 1); Homo sapiens, Macaca fascicularis [Levy 1995]
- 0.0003 mM for progesterone (isoenzyme 2); Homo sapiens [Levy 1995]
- 0.0003 mM for progesterone (pH 7.4, 37°C); Homo sapiens [Peng 2020]
- 0.0004 mM for 20alpha-hydroxyprogesterone (isoenzyme 2); Homo sapiens [Levy 1995]
- 0.0004 mM for androstenedione (isoenzyme 2); Macaca fascicularis [Levy 1995]
- 0.00048 mM for progesterone; Rattus norvegicus [Cheng 1975b]
- 0.0005 mM for 20alpha-hydroxyprogesterone (isoenzyme 1); Macaca fascicularis [Levy 1995]
- 0.000569 mM for corticosterone (pH 7.4, 28°C); Rhinella arenarum [Tesone 2012]
- 0.00057 mM for 17-epitestosterone (in homogenates); Rattus norvegicus [Koninckx 1979]
- 0.0006 mM for androstenedione (isoenzyme 1); Macaca fascicularis [Levy 1995]
- 0.0006 mM for testosterone; Sus scrofa [Watkins 1986a]
- 0.00069 mM for progesterone; Homo sapiens [Tian 1995]
- 0.0007 mM for testosterone (isoenzyme 2); Homo sapiens [Levy 1995]
- 0.00073 mM for testosterone; Homo sapiens [Thouvenot 1980]
- 0.00075 mM for progesterone; Solanum lycopersicum [Rosati 2005]
- 0.00078 mM for 17-epitestosterone (in living cells); Rattus norvegicus [Koninckx 1979]
- 0.0008 mM for androstenedione (isoenzyme 2); Homo sapiens [Levy 1995]
- 0.0008 mM for testosterone (pH 6.0, 37°C); Homo sapiens [Peng 2020]
- 0.00086 mM for 20alpha-hydroxypregn-4-en-3-one; Rattus norvegicus [Cheng 1975b]
- 0.0009 mM for testosterone (enzyme mutant R246Q); Homo sapiens [Wigley 1994]
- 0.001 mM for androstenedione (isoenzyme 1); Homo sapiens [Levy 1995]
- 0.001 mM for testosterone; Homo sapiens [Wigley 1994]
- 0.001 mM for testosterone (enzyme mutant G196S); Homo sapiens [Wigley 1994]
- 0.001 mM for testosterone (enzyme mutant R246W); Homo sapiens [Wigley 1994]
- 0.00102 mM for NADPH (nuclear enzyme); Rattus norvegicus [Scheer 1983]
- 0.0011 mM for testosterone (prostrate homogenate at pH 7); Rattus norvegicus [Span 1995]
- 0.00119 mM for testosterone (pH 7.4, 28°C); Rhinella arenarum [Tesone 2012]
- 0.0012 mM for testosterone (enzyme mutant N193S); Homo sapiens [Wigley 1994]
- 0.0012 mM for testosterone (enzyme mutant R145W); Homo sapiens [Wigley 1994]
- 0.0014 mM for androstenedione (pH 6.0, 37°C); Homo sapiens [Peng 2020]
- 0.0014 mM for dihydrotestosterone (37°C, pH not specified in the publication); Rattus norvegicus [Guo 2017]
- 0.001568 mM for testosterone (37°C, pH not specified in the publication); Rattus norvegicus [Wu 2017]
- 0.0018 mM for testosterone (enzyme mutant G183S); Homo sapiens [Wigley 1994]
- 0.002 mM for corticosterone (isoenzyme 2); Macaca fascicularis [Levy 1995]
- 0.002 mM for testosterone; Xenopus laevis [Jurman 1982]
- 0.002 mM for testosterone (isoenzyme 1); Macaca fascicularis [Levy 1995]
- 0.0022 mM for testosterone (enzyme mutant P181L); Homo sapiens [Wigley 1994]
- 0.0023 mM for testosterone (enzyme mutant R171S); Homo sapiens [Wigley 1994]
- 0.00245 mM for testosterone (pH 6.5, 37°C); Rattus norvegicus [Lee 2004]
- 0.0025 mM for testosterone (epidymis homogenate at pH 4.5); Rattus norvegicus [Span 1995]
- 0.003 mM for 3-keto-Delta4-abiraterone (pH 7.4, 37°C); Homo sapiens [Peng 2020]
- 0.0031 mM for androstenedione (pH 7.4, 37°C); Homo sapiens [Peng 2020]
- 0.0035 mM for testosterone (isoenzyme 1); Homo sapiens [Levy 1995]
- 0.004 mM for corticosterone (isoenzyme 2); Homo sapiens [Levy 1995]
- 0.0045 mM for testosterone; Homo sapiens [Metcalf 1989]
- 0.0061 mM for 17alpha-hydroxyprogesterone (pH 6.0, 37°C); Homo sapiens [Peng 2020]
- 0.0063 mM for testosterone; Homo sapiens [Tian 1995]
- 0.008 mM for corticosterone (isoenzyme 1); Macaca fascicularis [Levy 1995]
- 0.008 mM for testosterone; Sus scrofa [Cooke 1997]
- 0.0088 mM for 17alpha-hydroxyprogesterone (pH 7.4, 37°C); Homo sapiens [Peng 2020]
- 0.011 mM for NADPH (pH 7.4, 37°C); Homo sapiens [Peng 2020]
- 0.012 mM for testosterone (enzyme mutant G34R); Homo sapiens [Wigley 1994]
- 0.014 mM for testosterone (enzyme mutant H231R); Homo sapiens [Wigley 1994]
- 0.015 mM for NADPH (enzyme mutant G34R); Homo sapiens [Wigley 1994]
- 0.0156 mM for testosterone (pH 7.4, 37°C); Homo sapiens [Peng 2020]
- 0.016 mM for NADPH (pH 6.0, 37°C); Homo sapiens [Peng 2020]
- 0.016 mM for testosterone; Rattus norvegicus [Cheng 1975b]
- 0.018 mM for corticosterone (isoenzyme 1); Homo sapiens [Levy 1995]
- 0.02 mM for NADPH; Homo sapiens [Wigley 1994]
- 0.025 mM for NADPH (enzyme mutant H231R); Homo sapiens [Wigley 1994]
- 0.02634 mM for androstenedione; Solanum lycopersicum [Rosati 2005]
- 0.028 mM for progesterone; Mus musculus [Roselli.C.E.; Snipes 1984]
- 0.03 mM for progesterone; Digitalis purpurea, Digitalis lanata [Seitz 1994, Wendroth 1990]
- 0.032 mM for testosterone; Rattus norvegicus [Moore 1975]
- 0.0376 mM for NADPH (microsomal membrane-bound enzyme); Rattus norvegicus [Scheer 1983]
- 0.0446 mM for testosterone; Solanum lycopersicum [Rosati 2005]

References:
[Seitz 1994] Seitz, H.U.; Gaertner, D.E. Enzymes in cardenolide-accumulating shoot cultures of Digitalis purpurea (1994), Plant Cell Tissue Organ Cult., 38, 337-344.
[Bertics 1984a] Bertics, P.J.; Edman, C.F.; Karavolas, H.J. Potent inhibition of the hypothalamic progesterone 5alpha-reductase by a 5alpha-dihydroprogesterone analog (1984), J. Biol. Chem., 259, 107-111.
[Wendroth 1990] Wendroth, S.; Seitz, H.U. Characterization and localization of progesterone 5alpha-reductase from cell cultures of foxglove (Digitalis lanata EHRH) (1990), Biochem. J., 266, 41-46.
[Bertics 1984b] Bertics, P.J.; Karavolas, H.J. Partial characterization of the microsomal and solubilized hypothalamic progesterone 5alpha-reductase (1984), J. Steroid Biochem., 21, 305-314.
[Roselli.C.E.; Snipes 1984] Roselli.C.E.; Snipes, C.A. Progesterone 5alpha-reductase in mouse brain (1984), Brain Res., 305, 197-202.
[Holt 1990a] Holt, D.A.; Levy, M.A.; Oh, H.J.; Erb, J.M.; Heaslip, J.I.; Brandt, M.; Lan-Hargest, H.Y.; Metcalf, B.W. Inhibition of steroid 5alpha-reductase by unsaturated 3-carboxysteroids (1990), J. Med. Chem., 33, 943-950.
[Metcalf 1989] Metcalf, B.W.; Holt, D.A.; Levy, M.A.; Erb, J.M.; Heaslip, J.I.; Brandt, M.; Oh, H.J. Potent inhibition of human steroid 5alpha-reductase (EC 1.3.1.30) by 3-androstene-3-carboxylic acids (1989), Bioorg. Chem., 17, 372-376.
[Campbell 1989] Campbell, J.S.; Karavolas, H.J. The kinetic mechanism of the hypothalamic progesterone 5alpha-reductase (1989), J. Steroid Biochem., 32, 283-289.
[Cheng 1975a] Cheng, Y.J.; Karavolas, H.J. Properties and subcellular distribution of DELTA4-steroid (progesterone) 5alpha-reductase in rat anterior pituitary (1975), Steroids, 26, 57-71.
[Cheng 1975b] Cheng, Y.J.; Karavolas, H.J. Subcellular distribution and properties of progesterone (delta4-steroid) 5alpha-reductase in rat medial basal hypothalamus (1975), J. Biol. Chem., 250, 7997-8003.
[McGuire 1960] McGuire, J.S.; Hollis, V.W.; Tomkins, G.M. Some characteristics of the microsomal steroid reductase (5alpha) of rat liver (1960), J. Biol. Chem., 235, 3112-3117.
[Moore 1975] Moore, R.J.; Wilson, J.D. Reduced nicotinamide adenine dinucleotide phosphate delta4-3-ketosteroid 5alpha-oxidoreductase (rat ventral prostate) (1975), Methods Enzymol., 36A, 466-474.
[Watkins 1986a] Watkins, W.J.; Goldring, C.E.P.; Gower, D.B. Properties of 4-ene-5alpha-reductase in porcine testicular microsomes (1986), Biochem. Soc. Trans., 14, 339-340.
[Thouvenot 1980] Thouvenot, D.; Morfin, R.F. Interferences of zearalenone, zearalanol or estradiol-17beta with the steroid-metabolizing enzymes of the human prostate gland (1980), J. Steroid Biochem., 13, 1337-1345.
[Blohm 1980] Blohm, T.R.; Metcalf, B.W.; Laughlin, M.E.; Sjoerdsma, A.; Schatzman, G.L. Inhibition of testosterone 5alpha-reductase by a proposed enzyme-activated, active site-directed inhibitor (1980), Biochem. Biophys. Res. Commun., 95, 273-280.
[Koninckx 1979] Koninckx, P.; Verhoeven, G.; Heyns, W.; De Moore, P. Biochemical characterization of the NADPH: 4-ene-3-ketosteroid 5alpha-oxidoreductase in rat ovarian suspension cultures (1979), J. Steroid Biochem., 10, 325-333.
[Voigt 1973] Voigt, W.; Hsia, S.I. Further studies on testosterone 5 -reductase of human skin. Structural features of steroid inhibitors (1973), J. Biol. Chem., 248, 4280-4285.
[Wallace 1975] Wallace, A.M.; Grant, J.K. Effect of zinc on androgen metabolism in the human hyperplastic prostate (1975), Biochem. Soc. Trans., 3, 540-542.
[Scheer 1983] Scheer, H.; Robaire, B. Solubilization and partial characterization of rat epididymal delta 4-steroid 5alpha-reductase (cholestenone 5alpha-reductase) (1983), Biochem. J., 211, 65-74.
[Shefer 1965] Shefer, S.; Hauser, S.; Mosbach, E.H. Studies on the biosynthesis of 5alpha-cholestan-3beta-ol 1.Cholestenone of rat liver (1965), J. Biol. Chem., 241, 946-952.
[Jurman 1982] Jurman, M.E.; Erulkar, S.D.; Krieger, N.R. Testosterone 5alpha-reductase in spinal cord of Xenopus laevis (1982), J. Neurochem., 38, 657-661.
[Tian 1995] Tian, G.; Mook, R.; Moss, M.L.; Frye, S.V. Mechanism of time-dependent inhibition of 5alpha-reductases by delta 1-4-azasteroids: Toward perfection of rates of time-dependent inhibition by using ligand-binding energies (1995), Biochemistry, 34, 13453-13459.
[Wigley 1994] Wigley, W.C.; Prihoda, J.S.; Mowszowicz, I.; Mendonca, B.B.; New, M.I.; Wilson, J.D.; Russel, D.W. Natural mutagenesis study of the human steroid 5alpha-reductase 2 isozyme (1994), Biochemistry, 33, 1265-1270.
[Delos 1994] Delos, S.; Iehle, C.; Martin, M.; Raynaud, J.P. Inhibition of the activity of basic 5alpha-reductase (type 1) detected in DU 145 cells and expressed in insect cells (1994), J. Steroid Biochem. Mol. Biol., 48, 347-352.
[Levy 1995] Levy, M.A.; Brandt, M.; Sheedy, K.M.; Holt, D.A.; Heaslip, J.I.; Trill, J.J.; Ryan, P.J.; Morris, R.A.; Garrison, L.M.; Bergsma, D.J. Cloning, expression and functional characterization of type 1 and type 2 steroid 5alpha-reductase from cynomolgus monkey: comparison with human and rat isoenzymes (1995), J. Steroid Biochem. Mol. Biol., 52, 307-319.
[Span 1995] Span, P.N.; Smals, A.G.; Sweep, C.G.; Benraad, T.J. Rat steroid 5alpha-reductase kinetic characteristics: extreme pH-dependancy of the type II isozyme in prostate and epididymis homogenates (1995), J. Steroid Biochem. Mol. Biol., 54, 185-192.
[Cooke 1997] Cooke, G.M.; Pothier, F.; Murphy, B.D. The effects of progesterone, 4,16-androstadien-3-one and MK-434 on the kinetics of pig testis microsomal testosterone-4-ene 5alpha-reductase activity (1997), J. Steroid Biochem. Mol. Biol., 60, 353-359.
[Lee 2004] Lee, H.H.; Ho, C.T.; Lin, J.K. Theaflavin-3,3'-digallate and penta-O-galloyl-beta-D-glucose inhibit rat liver microsomal 5alpha-reductase activity and the expression of androgen receptor in LNCaP prostate cancer cells (2004), Carcinogenesis, 25, 1109-1118.
[Raynaud 2002] Raynaud, J.P.; Cousse, H.; Martin, P.M. Inhibition of type 1 and type 2 5alpha-reductase activity by free fatty acids, active ingredients of Permixon (2002), J. Steroid Biochem. Mol. Biol., 82, 233-239.
[Occhiato 2004] Occhiato, E.G.; Guarna, A.; Danza, G.; Serio, M. Selective non-steroidal inhibitors of 5alpha-reductase type 1 (2004), J. Steroid Biochem. Mol. Biol., 88, 1-16.
[Ranjan 2002] Ranjan, M.; Diffley, P.; Stephen, G.; Price, D.; Walton, T.J.; Newton, R.P. Comparative study of human steroid 5alpha-reductase isoforms in prostate and female breast skin tissues: sensitivity to inhibition by finasteride and epristeride (2002), Life Sci., 71, 115-126.
[Flores 2003] Flores, E.; Cabeza, M.; Quiroz, A.; Bratoeff, E.; Garcia, G.; Ramirez, E. Effect of a novel steroid (PM-9) on the inhibition of 5alpha-reductase present in Penicillium crustosum broths (2003), Steroids, 68, 271-275.
[Makridakis 2005] Makridakis, N.; Reichardt, J.K. Pharmacogenetic analysis of human steroid 5alpha reductase type II: Comparison of finasteride and dutasteride (2005), J. Mol. Endocrinol., 34, 617-623.
[Rosati 2005] Rosati, F.; Bardazzi, I.; De Blasi, P.; Simi, L.; Scarpi, D.; Guarna, A.; Serio, M.; Racchi, M.L.; Danza, G. 5alpha-Reductase activity in Lycopersicon esculentum: cloning and functional characterization of LeDET2 and evidence of the presence of two isoenzymes (2005), J. Steroid Biochem. Mol. Biol., 96, 287-299.
[Liu 2008] Liu, S.; Yamauchi, H. Different patterns of 5alpha-reductase expression, cellular distribution, and testosterone metabolism in human follicular dermal papilla cells (2008), Biochem. Biophys. Res. Commun., 368, 858-864.
[Hirata 2007] Hirata, N.; Tokunaga, M.; Naruto, S.; Iinuma, M.; Matsuda, H. Testosterone 5alpha-reductase inhibitory active constituents of Piper nigrum leaf (2007), Biol. Pharm. Bull., 30, 2402-2405.
[McCarthy 2007] McCarthy, A.R.; Hartmann, R.W.; Abell, A.D. Evaluation of 4-substituted bicyclic pyridones as non-steroidal inhibitors of steroid 5alpha-reductase (2007), Bioorg. Med. Chem. Lett., 17, 3603-3607.
[Hosoda 2007] Hosoda, S.; Hashimoto, Y. 3,3-diphenylpentane skeleton as a steroid skeleton substitute: novel inhibitors of human 5alpha-reductase 1 (2007), Bioorg. Med. Chem. Lett., 17, 5414-5418.
[Bratoeff 2007] Bratoeff, E.; Sainz, T.; Cabeza, M.; Heuze, I.; Recillas, S.; Perez, V.; Rodriguez, C.; Segura, T.; Gonzales, J.; Ramirez, E. Steroids with a carbamate function at C-17, a novel class of inhibitors for human and hamster steroid 5alpha-reductase (2007), J. Steroid Biochem. Mol. Biol., 107, 48-56.
[Szécsi 2010] Szécsi, M.; Ondré, D.; Tóth, I.; Magony, S.; Wölfling, J.; Schneider, G.; Julesz, J. Determination of rat 5alpha-reductase type 1 isozyme activity and its inhibition by novel steroidal oxazolines (2010), Acta Biol. Hung., 61, 274-281.
[Wang 2010] Wang, X.; Liao, J.; Yin, D.; Zhan, F.; Dai, S.; Xie, G.; Sang, X. Establishment of a novel model for studying the effects of extracts of Chinese herb medicine on human type II 5alpha-reductase in vitro. (2010), Yakugaku Zasshi, 130, 1207-1214.
[Lin 2010] Lin, S.F.; Lin, Y.H.; Lin, M.; Kao, Y.F.; Wang, R.W.; Teng, L.W.; Chuang, S.H.; Chang, J.M.; Yuan, T.T.; Fu, K.C.; Huang, K.P.; Lee, Y.S.; Chiang, C.C.; Yang, S.C.; Lai, C.L.; Liao, C.B.; Chen, P.; Lin, Y.S.; Lai, K.T.; Huang, H.J.; Yang, J.Y.; Liu, C.W.; Wei, W.Y.; Chen, C.K.; Hiipakka, R.A.; Liao, S.; Huang, J.J. Synthesis and structure-activity relationship of 3-O-acylated (-)-epigallocatechins as 5?-reductase inhibitors (2010), Eur. J. Med. Chem., 45, 6068-6076.
[Aggarwal 2012] Aggarwal, S.; Thareja, S.; Bhardwaj, T.R.; Haupenthal, J.; Hartmann, R.W.; Kumar, M. Synthesis and biological evaluation of novel unsaturated carboxysteroids as human 5alpha-reductase inhibitors: a legitimate approach (2012), Eur. J. Med. Chem., 54, 728-739.
[Tesone 2012] Tesone, A.J.; Regueira, E.; Canosa, L.F.; Ceballos, N.R. 5alpha-Reductase, an enzyme regulating glucocorticoid action in the testis of Rhinella arenarum (Amphibia: Anura) (2012), Gen. Comp. Endocrinol., 176, 500-506.
[Bae 2012] Bae, M.; Woo, M.; Kusuma, I.W.; Arung, E.T.; Yang, C.H.; Kim, Y.U. Inhibitory effects of isoflavonoids on rat prostate testosterone 5alpha-reductase (2012), J. Acupunct. Meridian Stud., 5, 319-322.
[Murata 2012a] Murata, K.; Noguchi, K.; Kondo, M.; Onishi, M.; Watanabe, N.; Okamura, K.; Matsuda, H. Inhibitory activities of Puerariae Flos against testosterone 5alpha-reductase and its hair growth promotion activities (2012), J. Nat. Med., 66, 158-165.
[Murata 2012b] Murata, K.; Takeshita, F.; Samukawa, K.; Tani, T.; Matsuda, H. Effects of ginseng rhizome and ginsenoside Ro on testosterone 5alpha-reductase and hair re-growth in testosterone-treated mice (2012), Phytother. Res., 26, 48-53.
[Arellano 2011] Arellano, Y.; Bratoeff, E.; Garrido, M.; Soriano, J.; Heuze, Y.; Cabeza, M. New ester derivatives of dehydroepiandrosterone as 5alpha-reductase inhibitors (2011), Steroids, 76, 1241-1246.
[Srivilai 2017a] Srivilai, J.; Rabgay, K.; Khorana, N.; Waranuch, N.; Nuengchamnong, N.; Wisuitiprot, W.; Chuprajob, T.; Changtam, C.; Suksamrarn, A.; Chavasiri, W.; Sornkaew, N.; Ingkaninan, K. Anti-androgenic curcumin analogues as steroid 5-alpha reductase inhibitors (2017), Med. Chem. Res., 26, 1550-1556.
[Srivilai 2017b] Srivilai, J.; Rabgay, K.; Khorana, N.; Waranuch, N.; Nuengchamnong, N.; Wisuitiprot, W.; Chuprajob, T.; Changtam, C.; Suksamrarn, A.; Chavasiri, W.; Sornkaew, N.; Ingkaninan, K. Anti-androgenic curcumin analogues as steroid 5-alpha reductase inhibitors (2017), Med. Chem. Res., 26, 1550-1556 .
[Wu 2017] Wu, Y.; Li, L.; Zhou, S.; Shen, Q.; Lin, H.; Zhu, Q.; Sun, J.; Ge, R.S. Apigenin inhibits rat neurosteroidogenic 5alpha-reductase 1 and 3alpha-hydroxysteroid dehydrogenase (2017), Neurochem. Int., 110, 84-90 .
[Guo 2017] Guo, J.; Li, L.; Zhou, S.; Su, Y.; Li, X.; Sun, J.; Ge, R.S. Butylated hydroxyanisole alters rat 5alpha-reductase and 3alpha-hydroxysteroid dehydrogenase Implications for influences of neurosteroidogenesis (2017), Neurosci. Lett., 653, 132-138 .
[Karnsomwan 2017] Karnsomwan, W.; Netcharoensirisuk, P.; Rungrotmongkol, T.; De-Eknamkul, W.; Chamni, S. Synthesis, biological evaluation and molecular docking of avicequinone C analogues as potential steroid 5alpha-reductase inhibitors (2017), Chem. Pharm. Bull., 65, 253-260 .
[Peng 2020] Peng, H.M.; Valentin-Goyco, J.; Im, S.C.; Han, B.; Liu, J.; Qiao, J.; Auchus, R.J. Expression in Escherichia Coli, purification, and functional reconstitution of human steroid 5alpha-reductases (2020), Endocrinology, 161, bqaa117 .
[Han 2021] Han, Y.; Zhuang, Q.; Sun, B.; Lv, W.; Wang, S.; Xiao, Q.; Pang, B.; Zhou, Y.; Wang, F.; Chi, P.; Wang, Q.; Li, Z.; Zhu, L.; Li, F.; Deng, D.; Chiang, Y.; Li, Z.; Ren, R. Crystal structure of steroid reductase SRD5A reveals conserved steroid reduction mechanism (2021), Nat. Commun., 12, 449 .